Organism: Homo sapiens
Source: CORUM
Cell line: HEK 293 cells
Purification: bioluminescence resonance energy transfer; coimmunoprecipitation
Reference: PMID 14532289

Subunits (2):
- TACR1 (tachykinin receptor 1): Substance-P receptor
- OPRM1 (opioid receptor mu 1): Mu-type opioid receptor

Complex: OPRM1-TACR1 complex
Functions: G protein-coupled receptor signaling pathway; G protein-coupled opioid receptor signaling pathway
